# GLUCONEOGENESIS_PLANTCYC

Organism: Arabidopsis thaliana
Source: PlantGSEA

gluconeogenesis

Genes (34):
FBA4, GAPA-2, LOS2, HCEF1, PGI1, GAPA, ENOC, CP12-2, AT5G42740, AT1G18270, FBA8, FBA7, PCK2, GAPC2, PDE345, GAPC1, iPGAM1, PCK1, AT1G22170, GAPB, FBA2, PGK1, AT5G64380, FBP, PGK,
FBA1, FBA5, GAPCP-1, ENO1, PRK, AT1G56190, GAPCP-2, FBA6, iPGAM2

Collection: other
